Gcna (MGI:MGI:105113)
GO-CAM causal activity model. Organism: Mus musculus.
Gene products: Gcna

Activities in causal order:
1. activity of Gcna [PMID 31839538]
   is causally upstream of or within DNA damage response [PMID 31839538]

2. activity of Gcna [PMID 31839538]
   is causally upstream of or within DNA integrity checkpoint signaling [PMID 31839538]

3. activity of Gcna [PMID 31839538]
   is causally upstream of or within protein-DNA covalent cross-linking repair [PMID 31839538]

4. activity of Gcna [PMID 31839538]
   is causally upstream of or within step 5 (meiotic chromosome condensation) [PMID 31839538]

5. meiotic chromosome condensation
   occurs in: spermatocyte [PMID 31839538]

6. activity of Gcna [PMID 31839538]
   is causally upstream of or within homologous recombination [PMID 31839538]

7. activity of Gcna [PMID 31839538]
   is causally upstream of or within homologous chromosome pairing at meiosis [PMID 31839538]

8. protein binding, enabled by Gcna [PMID 31839538]
Other statements:
- Gcna (located in PML body) [PMID 31839538]
- Gcna (located in condensed chromosome (part of spermatocyte; existence overlaps meiotic G2 phase; existence overlaps meiotic M phase)) [PMID 31839538]